Reaction: NADP(+) (MNXM5) + (R)-3-Hydroxyoctanoyl-[acyl-carrier protein] (MNXM725895) = 3-Oxooctanoyl-[acyl-carrier protein] (MNXM728608) + NADPH (MNXM738702)
Not balanced or not checked.
Compounds:
- NADP(+) (MNXM5; chebi:58349), C21H25N7O17P3, charge -3, SMILES NC(=O)C1=CC=C[N+]([C@@H]2O[C@H](COP(=O)([O-])OP(=O)([O-])OC[C@H]3O[C@@H](N4C=NC5=C4N=CN=C5N)[C@H](OP(=O)([O-])[O-])[C@@H]3O)[C@@H](O)[C@H]2O)=C1
- (R)-3-Hydroxyoctanoyl-[acyl-carrier protein] (MNXM725895; biggM:3hoctACP), C19H35N2O9PS*, charge -1, SMILES [*]OP(=O)([O-])OCC(C)(C)C(O)C(=O)NCCC(=O)NCCSC(=O)CC(O)CCCCC
- 3-Oxooctanoyl-[acyl-carrier protein] (MNXM728608; biggM:3ooctACP), C19H33N2O9PS*, charge -1, SMILES [*]OP(=O)([O-])OCC(C)(C)C(O)C(=O)NCCC(=O)NCCSC(=O)CC(=O)CCCCC
- NADPH (MNXM738702; chebi:57783), C21H26N7O17P3, charge -4, SMILES NC(=O)C1=CN([C@@H]2O[C@H](COP(=O)([O-])OP(=O)([O-])OC[C@H]3O[C@@H](N4C=NC5=C4N=CN=C5N)[C@H](OP(=O)([O-])[O-])[C@@H]3O)[C@@H](O)[C@H]2O)C=CC1

The same reaction in each source database:
- BiGG: (R)-3-Hydroxyoctanoyl-[acyl-carrier protein] + Nicotinamide adenine dinucleotide phosphate = 3-Oxooctanoyl-[acyl-carrier protein] + H+ + Nicotinamide adenine dinucleotide phosphate - reduced
- BiGG: Nicotinamide adenine dinucleotide phosphate + (R)-3-Hydroxyoctanoyl-[acyl-carrier protein] = H+ + Nicotinamide adenine dinucleotide phosphate - reduced + 3-Oxooctanoyl-[acyl-carrier protein]

Names: 3-oxoacyl-[acyl-carrier-protein] reductase (n-C8:0); 3-oxoacyl-[acyl-carrier-protein] reductase (C8:0 forming)(mitochondrial); 3-oxoacyl-[acyl-carrier-protein] reductase; fatty-acid synthase system; fatty-acyl-CoA synthase system
EC numbers: 1.1.1.100 (3-oxoacyl-[acyl-carrier-protein] reductase); 2.3.1.-; 2.3.1.85 (fatty-acid synthase system); 2.3.1.86 (fatty-acyl-CoA synthase system)
Source identifiers: BiGG 3OAR80, BiGG 3OAR80_1, BiGG 3OAR80_m
MetaNetX MNXR152677
